Curated chemical-gene interactions, Comparative Toxicogenomics Database
Organism: Cricetulus griseus

The compound results in increased phosphorylation of protein:
- H2AX (PMID 24743697)

Compound: mafosfamide (MeSH C048341)
